ZNF507 (zinc finger protein 507)
Homo sapiens, CollecTRI2

Regulator class: DNA-binding transcription factor
Content: signed links from curated resources and from text mining of abstracts (ExTRI2); counts in brackets are statements of an increase or a decrease

Activated targets (3):
- MAP3K8 (mitogen-activated protein kinase kinase kinase 8): ExTRI2; PMID 34537073
- TGFBR1 (transforming growth factor beta receptor 1): ExTRI2; PMID 34537073
- FURIN (furin, paired basic amino acid cleaving enzyme): ExTRI2; PMID 34537073
